Biosynthetic molecular steps of terreic acid (TA) that were identified by heterologous pathway assembly
Heterologous pathway assembly reveals molecular steps of fungal terreic acid biosynthesis. Chuixing Kong, et al. Sci Rep. 2018;8:2116. PMC5794859, F6

Biosynthetic molecular steps of terreic acid (TA) that were identified by heterologous pathway assembly. Speculated transition compounds are boxed. The AtX (polyketide synthase) catalyzes formation of polyketide 6-MSA (2); AtA (decarboxylase) catalyzes formation of 3-methylcatechol (5) by decarboxylative hydroxylation of 6-MSA; AtG (cytochrome P450 monooxygenase) helps AtE (cytochrome P450 monooxygenase) to catalyze formation of 3-methyl-1,2,4-benzenetriol (6); AtD (cyclooxygenase) catalyzes formation of terremutin (3) by epoxidation and hydroxyl oxidation of 3-methyl-1,2,4-benzenetriol (6); AtC (GMC oxidoreductase) catalyzes formation of the final product, TA (1), via a reaction of oxidation of the hydroxyl group in terremutin (3).

Text mining of the figure suggests these Homo sapiens genes: ATM
